SP1 (Sp1 transcription factor)
Homo sapiens, PhosphoSitePlus regulatory sites

Protein type: C2H2-type zinc finger protein; DNA-binding; Transcription factor
UniProt: P08047

Modified sites with a known effect (24):
- S7 phosphorylation: _MSDQDHsMDEMTAV | function: protein degradation | PMID 18239466
- K16 sumoylation: DEMTAVVkIEKGVGG | function: protein degradation; molecular association, regulation; ubiquitination; intracellular localization | process: DNA repair, induced; transcription, inhibited | protein binding: RPT6 (induced); RNF4 (induced) | PMID 18572193; 35124373
- S42 phosphorylation: FSQARSSsTGSSSST | function: protein stabilization; molecular association, regulation | process: carcinogenesis, induced; cell motility, induced; transcription, induced; signaling pathway regulation | other binding: DNA (induced) | note: AKT/SP1/CCR7 pathway | PMID 22718198
- S59 phosphorylation: GGQESQPsPLALLAA | function: O-GlcNAc glycosylation; protein degradation; molecular association, regulation; ubiquitination; intracellular localization | process: cell motility, induced; transcription, inhibited; transcription, altered | protein binding: RNF4 (induced) | other binding: DNA (induced) | note: negatively controls SP1 glycosylation; nuclear localization, promotes EMT; regulates cellular senescence; decreases SP1 association with chromatin; increased PPP2CA amounts in SLE T cells mediate S59-dephosphorylation and functional activation of SP1 | PMID 17049555; 18239466; 19318349; 21097497; 28574228; 35124373
- S101 phosphorylation: DLTATQLsQGANGWQ | function: sumoylation; protein degradation; molecular association, regulation; protein stabilization; ubiquitination; intracellular localization | process: DNA repair, induced; DNA repair, altered | protein binding: RNF4 (induced) | note: induces sumoylation | PMID 18619531; 22826432; 25355892; 35124373
- T278 phosphorylation: SVSAATLtPSSQAVT | function: molecular association, regulation; protein stabilization | process: cell differentiation, inhibited; cell cycle regulation; cell growth, induced; transcription, induced; transcription, inhibited | other binding: DNA (disrupted) | note: regulates cell proliferation; protects from ubiquitin-dependent degradation during mitosis; reduces binding to FBXL2 promoter | PMID 18199680; 19245816; 32205409; 37769797
- T453 phosphorylation: SGPIIIRtPTVGPNG | function: molecular association, regulation | process: carcinogenesis, induced; cell growth, induced; transcription, induced; signaling pathway regulation; transcription, inhibited; transcription, altered | protein binding: NFkB-p65 (induced) | other binding: DNA (induced) | note: regulates ERK2/Sp1-OSMR pathway | PMID 11904305; 14593115; 14744793; 20150555; 32615164
- S491 O-GlcNAc: LAPMQGVsLGQTSSS | function: molecular association, regulation | process: transcription, induced | protein binding: SP1 (disrupted) | PMID 9343410
- S612 O-GlcNAc: TCPYCKDsEGRGSGD | process: transcription, induced | PMID 18513490
- T640 O-GlcNAc: CGKVYGKtSHLRAHL | domain zf-C2H2 | process: transcription, induced | PMID 18513490
- S641 phosphorylation: GKVYGKTsHLRAHLR | domain zf-C2H2 | function: activity, induced; molecular association, regulation | process: transcription, induced; transcription, altered | protein binding: Rb-like 1 (disrupted) | PMID 16943418; 19464346
- S641 O-GlcNAc: GKVYGKTsHLRAHLR | domain zf-C2H2 | process: transcription, induced | PMID 18513490
- T679 phosphorylation: ELQRHKRtHTGEKKF | domain zf-C2H2 | function: protein stabilization; molecular association, regulation | process: carcinogenesis, induced; cell motility, induced; transcription, induced; signaling pathway regulation | other binding: DNA (induced) | note: AKT/SP1/CCR7 pathway | PMID 22718198
- S698 O-GlcNAc: CPKRFMRsDHLSKHI | domain zf-C2H2 | process: transcription, induced | PMID 18513490
- S698 phosphorylation: CPKRFMRsDHLSKHI | domain zf-C2H2 | function: protein stabilization; molecular association, regulation | process: carcinogenesis, induced; cell motility, induced; transcription, induced; signaling pathway regulation | other binding: DNA (induced) | note: AKT/SP1/CCR7 pathway | PMID 22718198
- S702 phosphorylation: FMRSDHLsKHIKTHQ | domain zf-C2H2 | function: molecular association, regulation | process: transcription, induced | protein binding: HDAC1 (disrupted) | note: SCARB1 gene expression | PMID 27320013
- S702 O-GlcNAc: FMRSDHLsKHIKTHQ | domain zf-C2H2 | process: transcription, induced | PMID 18513490
- K703 acetylation: MRSDHLSkHIKTHQN | domain zf-C2H2 | function: protein degradation; molecular association, regulation; acetylation; ubiquitination | process: transcription, inhibited | protein binding: p300 (disrupted) | other binding: DNA (disrupted) | note: inhibits acetylation of histone 3 by inhibiting recruitiment of p300 to the promoter | PMID 16478997; 30463940
- S720 phosphorylation: GGPGVALsVGTLPLD | function: protein stabilization; molecular association, regulation; intracellular localization | process: cell cycle regulation | protein binding: RNF4 (disrupted) | other binding: DNA (disrupted) | PMID 25398907
- T723 phosphorylation: GVALSVGtLPLDSGA | function: protein stabilization; molecular association, regulation; intracellular localization | process: cell cycle regulation | protein binding: RNF4 (disrupted) | other binding: DNA (disrupted) | PMID 25398907
- S728 phosphorylation: VGTLPLDsGAGSEGS | function: protein degradation; molecular association, regulation; ubiquitination | process: signaling pathway regulation | protein binding: BTRC (induced) | note: also inhibits stabilization of B-Catennin thus regulating Wnt signaling | PMID 18239466; 19372209; 30181396
- S732 phosphorylation: PLDSGAGsEGSGTAT | function: protein degradation; molecular association, regulation; ubiquitination | process: cell growth, inhibited; apoptosis, induced; signaling pathway regulation; transcription, inhibited | protein binding: BTRC (induced) | note: also inhibits stabilization of B-Catennin thus regulating Wnt signaling | PMID 18239466; 19372209; 30181396
- T737 phosphorylation: AGSEGSGtATPSALI | function: protein stabilization; molecular association, regulation; intracellular localization | process: cell cycle regulation | protein binding: RNF4 (disrupted) | other binding: DNA (disrupted) | PMID 25398907
- T739 phosphorylation: SEGSGTAtPSALITT | function: protein degradation; molecular association, regulation; protein stabilization; ubiquitination; intracellular localization; phosphorylation | process: cell differentiation, inhibited; cell cycle regulation; cell growth, inhibited; apoptosis, induced; transcription, induced; transcription, altered; cell growth, induced; transcription, inhibited | protein binding: MYO3A (induced); RNF4 (disrupted); ACTB (induced); PIN1 (induced) | other binding: DNA (disrupted) | PMID 11904305; 14593115; 14744793; 18199680; 19245816; 19372209; 20150555; 21983342; 22266860; 25398907; 32205409; 38285896
